# lytic starch monooxygenase
EC 1.14.99.55
Class: Oxidoreductases > Acting on paired donors, with incorporation or reduction of molecular oxygen > Miscellaneous
Systematic name: starch, hydrogen-donor:oxygen oxidoreductase (D-glucosyl C1-hydroxylating)
Also called: LPMO (ambiguous)

Reaction
- starch + reduced acceptor + O2 = D-glucono-1,5-lactone-terminated malto-oligosaccharides + short-chain malto-oligosaccharides + acceptor + H2O

Substrates
- starch; reduced acceptor; O2

Products
- D-glucono-1,5-lactone-terminated malto-oligosaccharides; short-chain malto-oligosaccharides; acceptor; H2O

Comment
- The enzyme cleaves starch in an oxidative manner. It releases fragments of starch with a D-glucono-1,5-lactone at the reducing end. The initially formed alpha-D-glucono-1,5-lactone at the reducing end of the shortend amylose chain quickly hydrolyses spontaneously to the aldonic acid. In vitro ascorbate has been found to be able to serve as reducing agent. The enzyme contains copper at the active site.

Orthologs
- lytic starch monooxygenase (K00516)

History
- EC 1.14.99.55 created 2017

References
- Vu VV et al. A family of starch-active polysaccharide monooxygenases. Proc Natl Acad Sci U S A 111:13822-7 (2014) PMID:25201969
- Gudmundsson M et al. Structural and electronic snapshots during the transition from a Cu(II) to Cu(I)  metal center of a lytic polysaccharide monooxygenase by X-ray photoreduction. J Biol Chem 289:18782-92 (2014) PMID:24828494
- Lo Leggio L et al. Structure and boosting activity of a starch-degrading lytic polysaccharide monooxygenase. Nat Commun 6:5961 (2015) PMID:25608804
